DRD3
Organism: Homo sapiens
Identifier: P35462
Protein name: Dopamine receptor D3

Regulation collected from pathway and interaction resources:
FLNA (Filamin-A) acts on DRD3 [Cellinker, DIP, HINT, HPRD, Lit-BM-17, MPPI; PMID 17215244, 11320256, 10692483, 11911837]
DDC+SLC18A1 complex acts on DRD3 [CellChatDB, CellPhoneDB; PMID 15521361, 33750903, 35679960]
DDC+SLC18A2 complex acts on DRD3 [CellChatDB, CellPhoneDB; PMID 15521361, 33750903, 35679960]
DDC+SLC6A3 complex acts on DRD3 [CellChatDB, CellPhoneDB; PMID 15521361, 33750903, 35679960]
Signalling regulators without a cited paper, each acts on DRD3: CAMK2A [iPTMnet]; DDC [CellChatDB, CellPhoneDB]
Signalling regulators without a cited paper, each activates DRD3: COMT [Wang]; TH [HPMR, Wang]
NR1D1 (Nuclear receptor subfamily 1 group D member 1) represses transcription of DRD3 [ExTRI, NTNU.Curated; PMID 23429911]
RORA (Nuclear receptor ROR-alpha) induces transcription of DRD3 [ExTRI, NTNU.Curated; PMID 23429911]
681 acts on DRD3 [Guide2Pharma; PMID 1975644, 7576010, 7756621, 8301582]
Small molecules without a cited paper, each acts on DRD3: 10113978, 44480399, 5329102, 9823820, 9911830 [CancerDrugsDB]
Binding partners, no direction known: CLIC6 [HPRD, Lit-BM-17; PMID 14499480]; EPB41L1 [HPRD, Lit-BM-17; PMID 12181426]; EPB41L2 [HPRD, SPIKE; PMID 12181426, 16713569]

Intercellular roles and location: adhesion, cell adhesion, cell surface, extracellular, intracellular, plasma membrane, plasma membrane transmembrane, receptor, transmembrane
SIGNOR pathways: Dopaminergic Synapse